Regulation of locomotion enabled by selenon Drer
Organism: Danio rerio
Type: Gene Ontology causal activity model

Activities:
1. activity of selenon [mutant phenotype: PMID 40087793]
   is causally upstream of or within regulation of locomotion [mutant phenotype: PMID 40087793]

2. activity of selenon [mutant phenotype: PMID 40087793]
   is causally upstream of or within swimming behavior [mutant phenotype: PMID 40087793]

Gene products: selenon